MNXR187222: reaction in the MetaNetX namespace

Reaction: [(4S)-4-(5,5-dimethylcyclohex-1-en-1-yl)-cyclohex-1-en-1-yl]methanol (MNXM10484) + Flavin (MNXM729101) + H2O (WATER) = (S)-beta-macrocarpene (MNXM4209) + Reduced flavin (MNXM728242) + O2 (MNXM735438)
Not balanced or not checked.

The same reaction in each source database:
- ModelSEED rxn47020: O2 + (S)-beta-Macrocarpene + Reduced flavin = H2O + H+ + Flavin + [4-(5,5-dimethylcyclohex-1-en-1-yl)-cyclohex-1-en-1-yl] methanol
